A drug

[Properties]
- Formula: C21H21NO2S
- Exact mass: 351.1293
- Mol weight: 351.46

[Efficacy]
- Anti-acne, Antipsoriatic, Keratolytic, Retinoic acid receptor (RAR) agonist

[Diseases]
- Plaque psoriasis
- Acne vulgaris

[Targets]
- NR1B (RAR)
- NR2B2 (RXRB)

[Pathways of the targets]
- Th17 cell differentiation (hsa04659)

[Class]
- Vitamin and mineral
- DG01604  Retinol derivative

The drug described above: Tazarotene (JAN/USAN/INN)
KEGG drug D01132
Also called: Avage (TN); Fabior (TN); Tazorac (TN)

[Classification]
- Anatomical Therapeutic Chemical (ATC) classification > D DERMATOLOGICALS > D05 ANTIPSORIATICS > D05A ANTIPSORIATICS FOR TOPICAL USE > D05AX Other antipsoriatics for topical use > D05AX05 Tazarotene
- USP drug classification > Dermatological Agents > Acne and Rosacea Agents > Retinoids > Tazarotene
- Drug groups > Vitamin and mineral > DG01604  Retinol derivative
- Target-based classification of drugs > Nuclear receptors > Thyroid hormone like receptors > Retinoic acid receptor (RAR) > NR1B (RAR)
- Target-based classification of drugs > Nuclear receptors > Hepatocyte nuclear factor 4 like receptors > Retinoid X receptor (RXR) > NR2B2 (RXRB)
- Prodrugs [br08324.html]

[Comment]
- Active form of prodrug: Tazarotenic acid
- Carotenoid derivative
- Same as: C12531
- ATC code: D05AX05
- Product: D01132<US>
- Product (mixture): D11932<US>

[Cross-references]
- CAS: 118292-40-3
- PubChem: 7848195
- LigandBox: D01132
